Acyl carrier protein (acpP, PA2966); also called ACP, Cytosolic-activating factor, CAF, Fatty acid synthase acyl carrier protein

Organism: Pseudomonas aeruginosa PAO1
Location: Cytoplasm
General function: Involved in fatty acid biosynthetic process
Specific function: Carrier of the growing fatty acid chain in fatty acid biosynthesis

Reactions:
(R)-3-Hydroxytetradecanoyl-[acyl-carrier protein] + Uridine diphosphate-N-acetylglucosamine <=> acyl carrier protein + UDP-3-O-(3-Hydroxymyristoyl)-N-acetylglucosamine
Dodecanoyl-ACP (n-C12:0ACP) + Hydrogen ion + Phosphate => acyl carrier protein + Dodecanoly-phosphate (n-C12:0)
Hydrogen ion + cis-octadec-11-enoyl-[acyl-carrier protein] (n-C18:1) + Phosphate => acyl carrier protein + Octadecanoyl-phosphate (n-C18:1)
Hydrogen ion + Myristoyl-ACP (n-C14:0ACP) + Phosphate => acyl carrier protein + Tetradecanoyl-phosphate (n-C14:0)
Hydrogen ion + Octadecanoyl-ACP (n-C18:0ACP) + Phosphate => acyl carrier protein + Octadecanoyl-phosphate (n-C18:0)
Hydrogen ion + Palmitoyl-ACP (n-C16:0ACP) + Phosphate => acyl carrier protein + Hexadecanoyl-phosphate (n-C16:0)
acyl carrier protein + Acetyl-CoA <=> Acetyl-ACP + Coenzyme A
acyl carrier protein + Malonyl-CoA <=> Coenzyme A + Malonyl-[acyl-carrier protein]
Dodecanoyl-ACP (n-C12:0ACP) + Glycerol 3-phosphate => 1-Dodecanoyl-sn-glycerol 3-phosphate + acyl carrier protein
Glycerol 3-phosphate + cis-hexadec-9-enoyl-[acyl-carrier protein] (n-C16:1) => 1-Hexadec-9-enoyl-sn-glycerol 3-phosphate + acyl carrier protein
Glycerol 3-phosphate + cis-octadec-11-enoyl-[acyl-carrier protein] (n-C18:1) => 1-Octadec-11-enoyl-sn-glycerol 3-phosphate + acyl carrier protein
Glycerol 3-phosphate + cis-tetradec-7-enoyl-[acyl-carrier protein] (n-C14:1) => 1-Tetradec-7-enoyl-sn-glycerol 3-phosphate + acyl carrier protein
Glycerol 3-phosphate + Myristoyl-ACP (n-C14:0ACP) => 1-Tetradecanoyl-sn-glycerol 3-phosphate + acyl carrier protein
Glycerol 3-phosphate + Octadecanoyl-ACP (n-C18:0ACP) => 1-Octadecanoyl-sn-glycerol 3-phosphate + acyl carrier protein
Glycerol 3-phosphate + Palmitoyl-ACP (n-C16:0ACP) => 1-hexadecanoyl-sn-glycerol 3-phosphate + acyl carrier protein
acyl carrier protein + Adenosine triphosphate + Palmitic acid => Adenosine monophosphate + Palmitoyl-ACP (n-C16:0ACP) + Pyrophosphate
acyl carrier protein + Adenosine triphosphate + Caprylic acid => Adenosine monophosphate + Octanoyl-ACP (n-C8:0ACP) + Pyrophosphate
acyl carrier protein + Adenosine triphosphate + Decanoate (N-C10:0) => Adenosine monophosphate + Decanoyl-ACP (n-C10:0ACP) + Pyrophosphate
acyl carrier protein + Adenosine triphosphate + Dodecanoate (N-C12:0) => Adenosine monophosphate + Dodecanoyl-ACP (n-C12:0ACP) + Pyrophosphate
acyl carrier protein + Adenosine triphosphate + Octadecanoate (N-C18:0) => Adenosine monophosphate + Octadecanoyl-ACP (n-C18:0ACP) + Pyrophosphate
acyl carrier protein + Adenosine triphosphate + Octadecenoate (N-C18:1) => Adenosine monophosphate + cis-octadec-11-enoyl-[acyl-carrier protein] (n-C18:1) + Pyrophosphate
acyl carrier protein + Adenosine triphosphate + tetradecanoate (n-C14:0) => Adenosine monophosphate + Myristoyl-ACP (n-C14:0ACP) + Pyrophosphate
acyl carrier protein + Adenosine triphosphate + Tetradecenoate (N-C14:1) => Adenosine monophosphate + Pyrophosphate + cis-tetradec-7-enoyl-[acyl-carrier protein] (n-C14:1)

Metabolites:
1-Dodecanoyl-sn-glycerol 3-phosphate; 1-Hexadec-9-enoyl-sn-glycerol 3-phosphate; 1-hexadecanoyl-sn-glycerol 3-phosphate; 1-Octadec-11-enoyl-sn-glycerol 3-phosphate; 1-Octadecanoyl-sn-glycerol 3-phosphate; 1-Tetradec-7-enoyl-sn-glycerol 3-phosphate; 1-Tetradecanoyl-sn-glycerol 3-phosphate; Acetyl-CoA; Adenosine monophosphate; Adenosine triphosphate; Caprylic acid; Coenzyme A; Decanoate (N-C10:0); Dodecanoate (N-C12:0); Dodecanoly-phosphate (n-C12:0); Glycerol 3-phosphate; Heptadecenoic acid; Hexadecanoyl-phosphate (n-C16:0); Hydrogen ion; Malonyl-CoA; Margaric acid; Myristic acid; Octadecanoate (N-C18:0); Octadecanoyl-phosphate (n-C18:0); Octadecanoyl-phosphate (n-C18:1); Octadecenoate (N-C18:1); Palmitic acid; Palmitoleic acid; Phosphate; Pyrophosphate; Stearic acid; tetradecanoate (n-C14:0); Tetradecanoyl-phosphate (n-C14:0); Tetradecenoate (N-C14:1); UDP-3-O-(3-Hydroxymyristoyl)-N-acetylglucosamine; Uridine diphosphate-N-acetylglucosamine; Vaccenic acid

Gene Ontology:
Function: acyl carrier activity; amino acid binding; binding; carboxylic acid binding; cofactor binding; phosphopantetheine binding; substrate-specific transporter activity; transporter activity
Process: carboxylic acid metabolic process; cellular metabolic process; fatty acid biosynthetic process; fatty acid metabolic process; metabolic process; monocarboxylic acid metabolic process; organic acid metabolic process; oxoacid metabolic process